# PPP1R1B (protein phosphatase 1 regulatory inhibitor subunit 1B)

Organism: Homo sapiens
Source: PhosphoSitePlus regulatory sites

Modified sites with a known effect (1):
- T34 phosphorylation: MIRRRRPtPAMLFRL | domain DARPP-32 | process: carcinogenesis, induced; cell motility, altered; cytoskeletal reorganization; signaling pathway regulation | note: induces ERK signaling | PMID 19651774; 36966223

Protein type: Motility/polarity/chemotaxis; Protein phosphatase, regulatory subunit
UniProt: Q9UD71
